Kinetic measurements of one enzymatic reaction
Escherichia coli: glutamate---tRNA ligase (EC 6.1.1.17), gltX (P04805). Source: The zinc-binding site of a class I aminoacyl-tRNA synthetase is a SWIM domain that modulates amino acid binding via the tRNA acceptor arm (PMID 14764088).
  - forward direction; Kd(L-Glutamate) 0.00108 ± 4e-05 M
  - forward direction; Kd(L-Glutamate) 0.0011 ± 7e-05 M

Reaction: L-Glutamate + GluRS <-> Enzyme-ligand complex (SABIO-RK)